Alanine, Aspartate and Glutamate metabolism in Sinorhizobium meliloti 1021
Subsystem of OptFlux repository model iHZ565, a genome-scale metabolic model of Sinorhizobium meliloti 1021. It holds 17 reactions and 21 genes.

reaction | equation | compartment | EC | gene rule | PMID
GF6PTA: glutamine-fructose-6-phosphate transaminase | D-Fructose 6-phosphate + L-Glutamine → D-Glucosamine 6-phosphate + L-Glutamate | cytosol | 2.6.1.16 | (SMa0878) or (SMc00231) | -
GLUR: glutamate racemase | D-Glutamate ⇌ L-Glutamate | cytosol | 5.1.1.3 | SMc00483 | -
GLUTRS: Glutamyl-tRNA synthetase | ATP + L-Glutamate + tRNA(Glu) → AMP + L-Glutamyl-tRNA(Glu) + Diphosphate | cytosol | 6.1.1.17 | SMc03172 | -
ASPTA: aspartate transaminase | 2-Oxoglutarate + L-Aspartate ⇌ L-Glutamate + Oxaloacetate | cytosol | 2.6.1.1 | SMc01578 | -
ASPR: Aspartate racemase | D-Aspartate ⇌ L-Aspartate | cytosol | 5.1.1.13 | SMc01404 | -
ASPT: L-aspartase | L-Aspartate → Fumarate + Ammonium | cytosol | 4.3.1.1 | - | -
ARGSL: argininosuccinate lyase | N(omega)-(L-Arginino)succinate ⇌ L-Arginine + Fumarate | cytosol | 4.3.2.1 | (SM_b21094) or (SMc00725) | -
ASNS1: asparagine synthase (glutamine-hydrolysing) | L-Aspartate + ATP + L-Glutamine + H2O → AMP + L-Asparagine + L-Glutamate + H+ + Diphosphate | cytosol | 6.3.5.4 | (SM_b20481) or (SM_b20652) | -
ASPTRS: Aspartyl-tRNA synthetase | L-Aspartate + ATP + tRNA(Asp) → AMP + L-Aspartyl-tRNA(Asp) + Diphosphate | cytosol | 6.1.1.12 | SMc01756 | -
ASPCT: aspartate carbamoyltransferase | L-Aspartate + Carbamoyl phosphate → N-Carbamoyl-L-aspartate + H+ + Phosphate | cytosol | 2.1.3.2 | SMc01360 | -
ADSS: adenylosuccinate synthase | L-Aspartate + GTP + IMP → N6-(1,2-Dicarboxyethyl)-AMP + GDP + 2 H+ + Phosphate | cytosol | 6.3.4.4 | SMc00643 | -
ADSL1: adenylosuccinate lyase | N6-(1,2-Dicarboxyethyl)-AMP → AMP + Fumarate | cytosol | 4.3.2.2 | SMc00508 | -
ARGSS: argininosuccinate synthase | L-Aspartate + ATP + L-Citrulline → AMP + N(omega)-(L-Arginino)succinate + H+ + Diphosphate | cytosol | 6.3.4.5 | SMc03826 | -
ALAD: L-alanine dehydrogenase | L-Alanine + H2O + NAD+ ⇌ H+ + NADH + Ammonium + Pyruvate | cytosol | 1.4.1.1 | SMc01169 | -
ALATRS: Alanyl-tRNA synthetase | L-Alanine + ATP + tRNA(Ala) → L-Alanyl-tRNA(Ala) + AMP + Diphosphate | cytosol | 6.1.1.7 | SMc00475 | -
ALAR: alanine racemase | L-Alanine ⇌ D-Alanine | cytosol | 5.1.1.1 | SMc00557 | -
CBPS: carbamoyl-phosphate synthase (glutamine-hydrolysing) | 2 ATP + L-Glutamine + H2O + Bicarbonate → 2 ADP + Carbamoyl phosphate + L-Glutamate + 2 H+ + Phosphate | cytosol | 6.3.5.5 | ((SM_b21227) or (SMc01215)) and (SMc01569) | -

Genes: SMa0878, SMc00231, SMc01404, SMc01169, SM_b20481, SM_b20652, SMc00475, SMc00483, SMc03172, SMc01756, SMc01360, SMc00643, SMc00557, SM_b21094, SMc00725, SMc00508, SMc03826, SMc01578, SM_b21227, SMc01215, SMc01569